Organism: Homo sapiens

Steps in order:

Step 1: Binding
STAT92E dimer [nucleus] + vvl [chromatin] → STAT92E dimer:vvl [nucleus]
Where:
  STAT92E dimer = complex of STAT92E_p {phosphorylated}, STAT92E_p {phosphorylated}
  vvl = complex of cording region (IMR_0003029) (DNA), GAS (IGS_0000018) (DNA)
  STAT92E dimer:vvl = complex of STAT92E dimer, vvl
References, PMID: 16461274
Next: step 2

Step 2: Transcription
Template: cording region (IMR_0003029) (DNA) [chromatin]
Product: mRNA(vvl) (IGS_0000040) [nucleus]
Regulated by: STAT92E dimer [nucleus]
References, PMID: 16461274
Next: step 3

Step 3: Translocation
mRNA(vvl) (IGS_0000040) [nucleus] → mRNA(vvl) (IGS_0000040) [cytosol]
References, PMID: 16461274
Next: step 4

Step 4: Translation
Template: mRNA(vvl) (IGS_0000040)
Product: vvl
Compartment: cytosol
References, PMID: 16461274

Participating genes (3): IGS_0000018, IGS_0000040, IMR_0003029
Drosophila melanogaster genes: Stat92E, vvl

These steps make up the pathway: Gene expression of vvl by STAT dimer ( JAK-STAT pathway and regulation pathway Diagram )
INOH (Pathway Commons 12) MI0029142

References, PMID: 16461274